WP4690 (SBML model, repository egonw/lipidmaps-wp-curation)
Converted automatically from a diagram. The converter did not recognize some arrows, so a reaction below may stand for an inhibition or another kind of link.

Publication: PMID 20923771

This pathway is inspired by the Lipidmaps>Sphingolipids pathway (all chain lengths) [https://lipidmaps.org/pathway/pathways_maps]. Sphingolipids are a class of lipids, which act as signal transduction and cell recognition molecules. This pathway shows all different tail lengths and their conversions into specific products. All products are annotated with lipid-specific identifiers (if available). The general overview pathway can be found [https://www.wikipathways.org/index.php/Pathway:WP4344 here]. Overview PW
[STIMULATION:e75fb] Invalid interaction type. [Label:b2385] Label cannot be part of reaction. Tranforming to Unknown [Complex:d0e3d] Empty element is invalid [Complex:e1a56] Empty element is invalid [Complex:d253a] Empty element is invalid


Species
- C20 GlcCer: symbol species_0; initial 0
- C26DH-Cer: symbol species_1; initial 0
- Ethanolamine-phosphate: symbol species_2; initial 0; PubChem 1015
- C26 CerP: symbol species_3; initial 0
- Cerk: symbol species_4; initial 0; GeneID 223753
- CoA(20:0): symbol species_5; initial 0
- C24DH CerP: symbol species_6; initial 0
- Sptlc2: symbol species_7; initial 0; UniProt P97363 Sptlc2
- a51fb: symbol species_8; initial 0
- Ugcg: symbol species_9; initial 0; GeneID 22234
- fd838: symbol species_10; initial 0
- C22DH-Cer: symbol species_11; initial 0
- C26 Cer: symbol species_12; initial 0
- C22DH SM: symbol species_13; initial 0. SM = sphingomyelin
- Degs1: symbol species_14; initial 0; GeneID 13244
- Sptlc1: symbol species_15; initial 0; GeneID 268656
- C18DH-Cer: symbol species_16; initial 0
- C20DH GlcCer: symbol species_17; initial 0
- C26 GalCer: symbol species_18; initial 0
- 3-keto-sphinganine: symbol species_19; initial 0
- C20DH CerP: symbol species_20; initial 0
- CerS4: symbol species_21; initial 0; GeneID 67260. Protein found in literature (not in original LipidMapsPW)
- Cers3: symbol species_22; initial 0; UniProt Q1A3B0 Cers3
- Sphk2: symbol species_23; initial 0; UniProt Q9JIA7 Sphk2
- C24:1DH-Cer: symbol species_24; initial 0
- Sphk1: symbol species_25; initial 0; UniProt Q8CI15 Sphk1
- C22DH GlcCer: symbol species_26; initial 0
- C26DH GlcCer: symbol species_27; initial 0
- C16 Cer: symbol species_28; initial 0
- C24 GalCer: symbol species_29; initial 0
- C24:1DH GlcCer: symbol species_30; initial 0
- C18 GalCer: symbol species_31; initial 0
- C22 SM: symbol species_32; initial 0. SM = sphingomyelin
- CerS1: symbol species_33; initial 0; UniProt P27545 Cers1
- CoA(16:0): symbol species_34; initial 0
- C26:1DH GlcCer: symbol species_35; initial 0
- C24 GlcCer: symbol species_36; initial 0
- C26:1DH SM: symbol species_37; initial 0. SM = sphingomyelin
- C22 Cer: symbol species_38; initial 0
- C24 CerP: symbol species_39; initial 0
- C24:1DH GalCer: symbol species_40; initial 0
- C24DH-Cer: symbol species_41; initial 0
- C26:1DH CerP: symbol species_42; initial 0
- Smpd1: symbol species_43; initial 0; GeneID 20597
- CerS6: symbol species_44; initial 0; UniProt Q8C172 Cers6. AKA Lass6
- C16 CerP: symbol species_45; initial 0
- C20 GalCer: symbol species_46; initial 0
- CerS6: symbol species_47; initial 0; UniProt Q8C172 Cers6. AKA Lass6
- Palmitoyl-CoA: symbol species_48; initial 0. aka CoA(16:0)
- C24DH GalCer: symbol species_49; initial 0
- Sgms1: symbol species_50; initial 0; GeneID 208449
- CerS4: symbol species_51; initial 0; GeneID 67260
- CoA(14:0): symbol species_52; initial 0
- bc406: symbol species_53; initial 0
- Hexadecanal: symbol species_54; initial 0
- C22DH GalCer: symbol species_55; initial 0
- C18DH CerP: symbol species_56; initial 0
- Sgms2: symbol species_57; initial 0; GeneID 74442
- C16DH GalCer: symbol species_58; initial 0
- C26DH GalCer: symbol species_59; initial 0
- C18DH GlcCer: symbol species_60; initial 0
- Sgpp1: symbol species_61; initial 0; UniProt Q9JI99 Sgpp1
- C16DH-Cer: symbol species_62; initial 0
- C26:1DH GalCer: symbol species_63; initial 0
- C26DH CerP: symbol species_64; initial 0
- High fat diet: symbol species_65; initial 0
- CerS5: symbol species_66; initial 0; UniProt Q9D6K9 Cers5. AKA Lass5
- Sphk1: symbol species_67; initial 0; UniProt Q8CI15 Sphk1
- Cers2: symbol species_68; initial 0; GeneID 76893
- abf1d: symbol species_69; initial 0
- C26:1 Cer: symbol species_70; initial 0
- 1-Hexadecenal: symbol species_71; initial 0
- Sgpp2: symbol species_72; initial 0; UniProt Q810K3 Sgpp2
- C18DH SM: symbol species_73; initial 0. SM = sphingomyelin
- CoA(22:0): symbol species_74; initial 0. AKA "Coenzyme A, S-​docosanoate"
- C16DH SM: symbol species_75; initial 0. SM = sphingomyelin
- ATP: symbol species_76; initial 0; CHEBI:30616
- Ugt8a: symbol species_77; initial 0; GeneID 22239
- C26:1 GlcCer: symbol species_78; initial 0
- CoA(26:0): symbol species_79; initial 0. AKA "Coenzyme A, S-​hexacosanoate"
- C26 GlcCer: symbol species_80; initial 0
- C14DH-Ceramide: symbol species_81; initial 0
- Ppap2b: symbol species_82; initial 0; GeneID 67916
- C16 GalCer: symbol species_83; initial 0
- Serine: symbol species_84; initial 0; PubChem 5951
- C18DH GalCer: symbol species_85; initial 0
- f5e73: symbol species_86; initial 0
- C22 GlcCer: symbol species_87; initial 0
- Asah1: symbol species_88; initial 0; UniProt Q9WV54 Asah1
- C18 Cer: symbol species_89; initial 0
- C24:1 GalCer: symbol species_90; initial 0
- C16 SM: symbol species_91; initial 0. SM = sphingomyelin
- C24:1 Cer: symbol species_92; initial 0
- ee274: symbol species_93; initial 0
- Degs2: symbol species_94; initial 0; GeneID 70059
- C18 GlcCer: symbol species_95; initial 0
- C24:1DH SM: symbol species_96; initial 0. SM = sphingomyelin
- b0652: symbol species_97; initial 0
- C20DH SM: symbol species_98; initial 0. SM = sphingomyelin
- Sphinganine-1-phosphate: symbol species_99; initial 0
- ADP: symbol species_100; initial 0; CHEBI:456216
- CoA(24:0): symbol species_101; initial 0. AKA "Coenzyme A, S-​(tetracosanoate)​"
- d8439: symbol species_102; initial 0
- C16DH CerP: symbol species_103; initial 0
- Sgms1: symbol species_104; initial 0; GeneID 208449
- Sphk2: symbol species_105; initial 0; UniProt Q9JIA7 Sphk2
- C24DH GlcCer: symbol species_106; initial 0
- C26:1DH-Cer: symbol species_107; initial 0
- C24 Cer: symbol species_108; initial 0
- C18 CerP: symbol species_109; initial 0
- C26:1 GalCer: symbol species_110; initial 0
- C18 SM: symbol species_111; initial 0. SM = sphingomyelin
- C24DH SM: symbol species_112; initial 0. SM = sphingomyelin
- Cers2: symbol species_113; initial 0; GeneID 76893. Original LipidMaps annotation
- C16DH GlcCer: symbol species_114; initial 0
- Kdsr: symbol species_115; initial 0; UniProt Q6GV12 Kdsr. AKA Fvt1
- CerS4: symbol species_116; initial 0; GeneID 67260
- C22 GalCer: symbol species_117; initial 0
- f5461: symbol species_118; initial 0
- C24 SM: symbol species_119; initial 0. SM = sphingomyelin
- Sgms2: symbol species_120; initial 0; GeneID 74442
- Sphingosine-1-phosphate: symbol species_121; initial 0
- Sphinganine: symbol species_122; initial 0
- C20 Cer: symbol species_123; initial 0
- CoA(18:0): symbol species_124; initial 0
- C26:1 CerP: symbol species_125; initial 0
- C26:1 SM: symbol species_126; initial 0. SM = sphingomyelin
- C22 CerP: symbol species_127; initial 0
- Sgpl1: symbol species_128; initial 0; GeneID 20397
- C20DH-Cer: symbol species_129; initial 0
- Ppap2c: symbol species_130; initial 0
- C24:1 SM: symbol species_131; initial 0. SM = sphingomyelin
- CoA(24:1): symbol species_132; initial 0. AKA "Coenzyme A, S-​(15Z)​-​15-​tetracosenoate"
- d5574: symbol species_133; initial 0
- C26 SM: symbol species_134; initial 0. SM = sphingomyelin
- CoA(26:1): symbol species_135; initial 0
- Sphingosine: symbol species_136; initial 0
- C20 SM: symbol species_137; initial 0. SM = sphingomyelin
- Ppap2a: symbol species_138; initial 0; GeneID 19012
- C20 CerP: symbol species_139; initial 0
- C24:1 CerP: symbol species_140; initial 0
- C20DH GalCer: symbol species_141; initial 0
- C24:1DH CerP: symbol species_142; initial 0
- C16 GlcCer: symbol species_143; initial 0
- H2O: symbol species_144; initial 0; CHEBI:15377
- C24:1 GlcCer: symbol species_145; initial 0
- fe195: symbol species_146; initial 0
- C22DH CerP: symbol species_147; initial 0
- CerS5: symbol species_148; initial 0; UniProt Q9D6K9 Cers5. AKA Lass5
- C26DH SM: symbol species_149; initial 0. SM = sphingomyelin

Reactions
1. b3537 (biochemical reaction): C18 Cer => C18 CerP
2. bc891 (biochemical reaction): C16DH-Cer => C16DH GlcCer
   catalyst: Ugcg
3. f6031 (biochemical reaction): Palmitoyl-CoA + Serine => 3-keto-sphinganine
   catalyst: b0652
   rhea 14762
4. c28ba (biochemical reaction): C24:1DH-Cer => C24:1DH GlcCer
5. aa497 (biochemical reaction): C20DH-Cer => C20 Cer
6. c4caa (biochemical reaction): C26:1 Cer => C26:1 GalCer
7. be603 (biochemical reaction): C26 Cer => C26 GalCer
8. d4ae5 (biochemical reaction): C20DH-Cer => C20DH GlcCer
9. aec7c (biochemical reaction): C16 Cer => C16 GlcCer
   catalyst: Ugcg
10. cf136 (biochemical reaction): C24:1DH SM => C24:1DH-Cer
11. fa4cd (biochemical reaction): C18DH-Cer => C18DH GlcCer
12. cb15d (biochemical reaction): Sphinganine-1-phosphate + H2O => Sphinganine
   catalyst: fd838
   rhea 27515, PMID 11756451
13. cb300 (biochemical reaction): C24DH-Cer => C24DH GalCer
14. dcb7f (biochemical reaction): C18DH-Cer => C18DH GalCer
15. f6563 (biochemical reaction): C24:1DH-Cer => C24:1 Cer
16. a9a61 (biochemical reaction): C22DH-Cer => C22DH CerP
17. a7adb (biochemical reaction): Sphinganine + CoA(26:1) => C26:1DH-Cer
   catalyst: Cers3
18. c3c1c (biochemical reaction): C26:1DH-Cer => C26:1DH GalCer
19. f9a3a (biochemical reaction): C16DH-Cer => C16DH SM
   catalyst: bc406
20. cf707 (biochemical reaction): C24 SM => C24 Cer
21. e755b (biochemical reaction): C16 SM => C16 Cer
   catalyst: Smpd1
22. f3201 (biochemical reaction): C26:1DH SM => C26:1DH-Cer
23. ec847 (biochemical reaction): C24DH-Cer => C24DH GlcCer
24. bb9ae (biochemical reaction): C22 Cer => C22 CerP
25. a8435 (biochemical reaction): C26:1 Cer => Sphingosine
   catalyst: Asah1
26. b92e9 (biochemical reaction): C18 Cer => Sphingosine
   catalyst: Asah1
27. e176b (biochemical reaction): C24:1 Cer => C24:1 SM
28. b0eb2 (biochemical reaction): C24 Cer => Sphingosine
   catalyst: Asah1
29. aba99 (biochemical reaction): C24DH-Cer => C24DH CerP
30. d90eb (biochemical reaction): C24:1DH-Cer => C24:1DH SM
31. f3fb8 (biochemical reaction): C24:1DH-Cer => C24:1DH CerP
32. c6980 (biochemical reaction): Sphingosine-1-phosphate => Sphingosine
   catalyst: d5574
33. ce857 (biochemical reaction): C24:1DH-Cer => C24:1DH GalCer
34. edb65 (biochemical reaction): C20DH-Cer => C20DH SM
35. debff (biochemical reaction): C22DH-Cer => C22DH SM
36. bec8d (biochemical reaction): C26 SM => C26 Cer
37. id8884d516 (biochemical reaction): C22 Cer => Sphingosine
   catalyst: Asah1
38. c6e78 (biochemical reaction): C20DH SM => C20DH-Cer
39. d4cfb (biochemical reaction): C20DH-Cer => C20DH CerP
40. d6c3a (biochemical reaction): C16 Cer => C16 CerP
   catalyst: Cerk
41. fdb4d (biochemical reaction): C22DH-Cer => C22 Cer
42. c9a74 (biochemical reaction): C24 Cer => C24 GlcCer
43. d680f (biochemical reaction): C18DH-Cer => C18DH SM
44. c70dc (biochemical reaction): C24:1 Cer => C24:1 GalCer
45. ec597 (biochemical reaction): C20 SM => C20 Cer
46. ddcd7 (biochemical reaction): C20 Cer => C20 SM
47. aa50b (biochemical reaction): C16 Cer => C16 GalCer
   catalyst: Ugt8a
48. f9caf (biochemical reaction): C24DH-Cer => C24DH SM
49. bd830 (biochemical reaction): C22DH SM => C22DH-Cer
50. a9446 (biochemical reaction): C24DH-Cer => C24 Cer
51. d6f6e (biochemical reaction): C24:1 Cer => Sphingosine
   catalyst: Asah1
52. c4bd7 (biochemical reaction): C22DH-Cer => C22DH GlcCer
53. dbc08 (biochemical reaction): C26DH-Cer => C26DH GalCer
54. id740879f (biochemical reaction): C16 Cer => Sphingosine
   catalyst: Asah1
55. b2634 (biochemical reaction): C20 Cer => C20 CerP
56. f118a (biochemical reaction): Sphinganine-1-phosphate => Hexadecanal + Ethanolamine-phosphate
   catalyst: Sgpl1
57. e7314 (biochemical reaction): C26DH-Cer => C26DH GlcCer
58. e4cf1 (biochemical reaction): C18DH-Cer => C18 Cer
59. d0cc4 (biochemical reaction): C22 Cer => C22 SM
60. d431c (biochemical reaction): C26 Cer => Sphingosine
   catalyst: Asah1
61. fe3e1 (biochemical reaction): C24 Cer => C24 GalCer
62. df2be (biochemical reaction): C24:1 Cer => C24:1 CerP
63. f59c3 (biochemical reaction): Sphinganine + CoA(26:0) => C26DH-Cer
   catalyst: Cers3
64. a0322 (biochemical reaction): C20 Cer => C20 GalCer
65. d3bad (biochemical reaction): C22 Cer => C22 GalCer
66. d31af (biochemical reaction): C16 Cer => C16 SM
   catalyst: d8439
67. b75cc (biochemical reaction): Sphinganine + CoA(16:0) => C16DH-Cer
   catalyst: fe195
   rhea 36540, PMID 17977534
   Kinetic info: [PMID:17977534]
68. bde79 (biochemical reaction): C22 Cer => C22 GlcCer
69. fbfee (biochemical reaction): C24:1 SM => C24:1 Cer
70. d768a (biochemical reaction): C26:1 SM => C26:1 Cer
71. c18d7 (biochemical reaction): C26:1DH-Cer => C26:1 Cer
72. b6b10 (biochemical reaction): C24 Cer => C24 SM
73. ef11e (biochemical reaction): Sphinganine + CoA(20:0) => C20DH-Cer
   catalyst: CerS4 (species_116)
74. e75fb: High fat diet => CerS5 (species_66)
   PMID 26853464
75. db5a9 (biochemical reaction): C24:1 Cer => C24:1 GlcCer
76. cd1dd (biochemical reaction): C24DH SM => C24DH-Cer
77. a5b40 (biochemical reaction): C16DH-Cer => C16DH CerP
   catalyst: Cerk
78. f0571 (biochemical reaction): C26 Cer => C26 SM
79. dd234 (biochemical reaction): C22 SM => C22 Cer
80. d9784 (biochemical reaction): C26DH-Cer => C26DH SM
81. c2b51 (biochemical reaction): Sphingosine => Sphingosine-1-phosphate
   catalyst: a51fb
82. c2167 (biochemical reaction): C18 Cer => C18 GlcCer
83. bba8e (biochemical reaction): C26:1DH-Cer => C26:1DH GlcCer
84. b7a47 (biochemical reaction): C26:1DH-Cer => C26:1DH CerP
85. dde07 (biochemical reaction): C20DH-Cer => C20DH GalCer
86. cb4af (biochemical reaction): C26:1 Cer => C26:1 SM
87. fae67 (biochemical reaction): Sphinganine + CoA(14:0) => C14DH-Ceramide
   catalyst: abf1d
88. a6260 (biochemical reaction): C18DH-Cer => C18DH CerP
89. b8ff5 (biochemical reaction): C26 Cer => C26 GlcCer
90. f4e6c (biochemical reaction): C18 Cer => C18 GalCer
91. d7ebd (biochemical reaction): Sphinganine + CoA(24:1) => C24:1DH-Cer
   catalyst: Cers2 (species_68)
92. c4ae0 (biochemical reaction): C20 Cer => C20 GlcCer
93. bdbe0 (biochemical reaction): Sphinganine + CoA(18:0) => C18DH-Cer
   catalyst: f5e73
94. c997f (biochemical reaction): C16DH SM => C16DH-Cer
   catalyst: Smpd1
95. c834a (biochemical reaction): C26DH-Cer => C26 Cer
96. a11e8 (biochemical reaction): C26DH-Cer => C26DH CerP
97. f1693 (biochemical reaction): C26DH SM => C26DH-Cer
98. e2e64 (biochemical reaction): C18 SM => C18 Cer
99. dc5c2 (biochemical reaction): C26:1 Cer => C26:1 CerP
100. d8e82 (biochemical reaction): C16DH-Cer => C16DH GalCer
   catalyst: Ugt8a
101. b3fae (biochemical reaction): C26:1DH-Cer => C26:1DH SM
102. ac6c1 (biochemical reaction): C20 Cer => Sphingosine
   catalyst: Asah1
103. b5231 (biochemical reaction): Sphingosine-1-phosphate => 1-Hexadecenal + Ethanolamine-phosphate
   catalyst: Sgpl1
104. fb44f (biochemical reaction): Sphinganine + ATP => Sphinganine-1-phosphate + ADP
   catalyst: ee274
   rhea 15466
105. fcbe4 (biochemical reaction): C22DH-Cer => C22DH GalCer
106. d2fdc (biochemical reaction): Sphinganine + CoA(22:0) => C22DH-Cer
   catalyst: CerS4 (species_21)
107. f8f73 (biochemical reaction): 3-keto-sphinganine => Sphinganine
   catalyst: Kdsr
   rhea 22642
108. a4065 (biochemical reaction): C26 Cer => C26 CerP
109. e4172 (biochemical reaction): C16DH-Cer => C16 Cer
   catalyst: f5461
110. cb663 (biochemical reaction): C26:1 Cer => C26:1 GlcCer
111. f4cab (biochemical reaction): C18DH SM => C18DH-Cer
112. f4261 (biochemical reaction): Sphinganine + CoA(24:0) => C24DH-Cer
   catalysts: CerS4 (species_21), Cers2 (species_113)
113. eaa90 (biochemical reaction): C24 Cer => C24 CerP
114. b9ff5 (biochemical reaction): C18 Cer => C18 SM